# (S)-PIA
Type: synthetic organic

Targets:
A1 receptor [ADORA1] (agonist, full agonist; pKi 4.6-6.0; human; PMID 7798201, 8300561)
A2A receptor [ADORA2A] (agonist, full agonist; pKi 5.0-5.1; human; PMID 9459566, 9179373)
A2B receptor [ADORA2B] (agonist, full agonist; pKi 4.2-5.2; human; PMID 16219300, 10496952)
A3 receptor [ADORA3] (agonist, full agonist; pKi 6.3-7.4; human; PMID 8234299, 9459566, 10779381)